Mosunetuzumab (USAN/INN)
KEGG drug D11463
Also called: Mosunetuzumab (genetical recombination) (JAN); Mosunetuzumab-axgb; Lunsumio (TN)

## Properties
Formula: C6515H10031N1725O2025S43
Exact mass: 146209.2967
Mol weight: 146299.57
Type: Peptide Bispecific antibody
Sequence: (A chain) EVQLVQSGAE VKKPGASVKV SCKASGYTFT NYYIHWVRQA PGQGLEWIGW IYPGDGNTKY NEKFKGRATL TADTSTSTAY LELSSLRSED TAVYYCARDS YSNYYFDYWG QGTLVTVSSA STKGPSVFPL APSSKSTSGG TAALGCLVKD YFPEPVTVSW NSGALTSGVH TFPAVLQSSG LYSLSSVVTV PSSSLGTQTY ICNVNHKPSN TKVDKKVEPK SCDKTHTCPP CPAPELLGGP SVFLFPPKPK DTLMISRTPE VTCVVVDVSH EDPEVKFNWY VDGVEVHNAK TKPREEQYGS TYRVVSVLTV LHQDWLNGKE YKCKVSNKAL PAPIEKTISK AKGQPREPQV YTLPPSREEM TKNQVSLSCA VKGFYPSDIA VEWESNGQPE NNYKTTPPVL DSDGSFFLVS KLTVDKSRWQ QGNVFSCSVM HEALHNHYTQ KSLSLSPGK (B chain) DIVMTQSPDS LAVSLGERAT INCKSSQSLL NSRTRKNYLA WYQQKPGQPP KLLIYWASTR ESGVPDRFSG SGSGTDFTLT ISSLQAEDVA VYYCTQSFIL RTFGQGTKVE IKRTVAAPSV FIFPPSDEQL KSGTASVVCL LNNFYPREAK VQWKVDNALQ SGNSQESVTE QDSKDSTYSL SSTLTLSKAD YEKHKVYACE VTHQGLSSPV TKSFNRGEC (C chain) EVQLVESGGG LVQPGGSLRL SCAASGYTFT SYNMHWVRQA PGKGLEWVGA IYPGNGDTSY NQKFKGRFTI SVDKSKNTLY LQMNSLRAED TAVYYCARVV YYSNSYWYFD VWGQGTLVTV SSASTKGPSV FPLAPSSKST SGGTAALGCL VKDYFPEPVT VSWNSGALTS GVHTFPAVLQ SSGLYSLSSV VTVPSSSLGT QTYICNVNHK PSNTKVDKKV EPKSCDKTHT CPPCPAPELL GGPSVFLFPP KPKDTLMISR TPEVTCVVVD VSHEDPEVKF NWYVDGVEVH NAKTKPREEQ YGSTYRVVSV LTVLHQDWLN GKEYKCKVSN KALPAPIEKT ISKAKGQPRE PQVYTLPPSR EEMTKNQVSL WCLVKGFYPS DIAVEWESNG QPENNYKTTP PVLDSDGSFF LYSKLTVDKS RWQQGNVFSC SVMHEALHNH YTQKSLSLSP GK (E chain) DIQMTQSPSS LSASVGDRVT ITCRASSSVS YMHWYQQKPG KAPKPLIYAP SNLASGVPSR FSGSGSGTDF TLTISSLQPE DFATYYCQQW SFNPPTFGQG TKVEIKRTVA APSVFIFPPS DEQLKSGTAS VVCLLNNFYP REAKVQWKVD NALQSGNSQE SVTEQDSKDS TYSLSSTLTL SKADYEKHKV YACEVTHQGL SSPVTKSFNR GEC (Disulfide bridge: A22-A96, A146-A202, A222-B219, A228-C231, A231-C234, A263-A323, A369-A427, B23-B94, B139-B199, C22-C96, C149-C205, C225-D213, C266-C326, C372-C430, D23-D87, D133-D193)

## Efficacy
Antineoplastic

## Diseases
Follicular lymphoma

## Targets
CD3E
CD20

## Pathways of the targets
Hematopoietic cell lineage (hsa04640)

## Classification
Anatomical Therapeutic Chemical (ATC) classification > L ANTINEOPLASTIC AND IMMUNOMODULATING AGENTS > L01 ANTINEOPLASTIC AGENTS > L01F MONOCLONAL ANTIBODIES AND ANTIBODY DRUG CONJUGATES > L01FX Other monoclonal antibodies and antibody drug conjugates > L01FX25 Mosunetuzumab
USP drug classification > Antineoplastics > Monoclonal Antibody/Antibody-Drug Conjugate > Anti-CD3/CD20 Antibodies > Mosunetuzumab
Therapeutic category of drugs in Japan > 4  Agents affecting cellular function > 42  Antineoplastics > 429  Miscellaneous > 4291  Other Antitumors
Target-based classification of drugs > Cell surface molecules and ligands > Other cell surface molecules > CD molecules > CD3E
Target-based classification of drugs > Cell surface molecules and ligands > Other cell surface molecules > CD molecules > CD20
New drug approvals in the USA [br08319.html] > New molecular entities and new therapeutic biological products
New drug approvals in Europe [br08329.html] > European public assessment reports (EPAR) authorised medicine
New drug approvals in Japan [br08318.html] > Drugs with new active ingredients
New drug approvals in the USA, Europe and Japan [br08328.html] > Approval dates by FDA, EMA and PMDA

## Comment
Treatment of hematologic malignancies
Therapeutic category: 4291
ATC code: L01FX25
Product: D11463<JP/US>

## Cross-references
CAS: 1905409-39-3
PubChem: 384585439
